References for The Proton-translocating Cytochrome Oxidase (COX) Superfamily (TC 3.D.4)

Abramson, J., S. Riistama, G. Larsson, A. Jasaitis, M. Svensson-Ek, L. Laakkonen, A. Puustinen, S. Iwata, and M. Wikström. (2000). The structure of the ubiquinol oxidase from Escherichia coli and its ubiquinone binding site. Nat Struct Biol 7: 910-917.
Aich, A., C. Wang, A. Chowdhury, C. Ronsör, D. Pacheu-Grau, R. Richter-Dennerlein, S. Dennerlein, and P. Rehling. (2018). COX16 promotes COX2 metallation and assembly during respiratory complex IV biogenesis. Elife 7:.
Al-Attar, S. and S. de Vries. (2015). An electrogenic nitric oxide reductase. FEBS Lett. 589: 2050-2057.
Andrews, D., J. Rattenbury, V. Anand, N.R. Mattatall, and B.C. Hill. (2004). Expression, purification, and characterization of BsSco, an accessory protein involved in the assembly of cytochrome c oxidase in Bacillus subtilis. Protein Expr Purif 33: 57-65.
Bandeiras, T.M., P.N. Refojo, S. Todorovic, D.H. Murgida, P. Hildebrandt, C. Bauer, M.M. Pereira, A. Kletzin, and M. Teixeira. (2009). The cytochrome ba complex from the thermoacidophilic crenarchaeote Acidianus ambivalens is an analog of bc(1) complexes. Biochim. Biophys. Acta. 1787: 37-45.
Blomberg, M.R.A. (2020). Activation of O and NO in heme-copper oxidases - mechanistic insights from computational modelling. Chem Soc Rev 49: 7301-7330.
Borisov, V.B. (2023). Generation of Membrane Potential by Cytochrome bd. Biochemistry (Mosc) 88: 1504-1512.
Borisov, V.B., R.B. Gennis, J. Hemp, and M.I. Verkhovsky. (2011). The cytochrome bd respiratory oxygen reductases. Biochim. Biophys. Acta. 1807: 1398-1413.
Branden, M., T. Sanden, P. Brzezinski, and J. Widengren. (2006). Localized proton microcircuits at the biological membrane-water interface. Proc. Natl. Acad. Sci. USA 103: 19766-19770.
Brooijmans, R.J., B. Poolman, G.K. Schuurman-Wolters, W.M. de Vos, and J. Hugenholtz. (2007). Generation of a membrane potential by Lactococcus lactis through aerobic electron transport. J. Bacteriol. 189: 5203-5209.
Brzezinski, P. (2004). Redox-driven membrane-bound proton pumps. Trends Biochem. Sci. 29: 380-387.
Brzezinski, P. and A.L. Johansson. (2010). Variable proton-pumping stoichiometry in structural variants of cytochrome c oxidase. Biochim. Biophys. Acta. 1797: 710-723.
Buschmann, S., E. Warkentin, H. Xie, J.D. Langer, U. Ermler, and H. Michel. (2010). The structure of cbb3 cytochrome oxidase provides insights into proton pumping. Science 329: 327-330.
Busenlehner, L.S., G. Brändén, I. Namslauer, P. Brzezinski, and R.N. Armstrong. (2008). Structural Elements Involved in Proton Translocation by Cytochrome c Oxidase as Revealed by Backbone Amide Hydrogen-Deuterium Exchange of the E286H Mutant. Biochemistry. 47(1):73-83.
Cai, X., C.Y. Son, J. Mao, D. Kaur, Y. Zhang, U. Khaniya, Q. Cui, and M.R. Gunner. (2020). Identifying the proton loading site cluster in the ba cytochrome c oxidase that loads and traps protons. Biochim. Biophys. Acta. Bioenerg 1861: 148239.
Calhoun, M.W., J.W. Thomas, and R.B. Gennis. (1994). The cytochrome oxidase superfamily of redox-driven proton pumps. Trends Biochem. Sci. 19: 325-330.
Capitanio, G., L.L. Palese, F. Papa, and S. Papa. (2020). Allosteric Cooperativity in Proton Energy Conversion in A1-Type Cytochrome c Oxidase. J. Mol. Biol. 432: 534-551.
Carvalheda, C.A. and A.V. Pisliakov. (2017). On the role of subunit M in cytochrome cbb3 oxidase. Biochem. Biophys. Res. Commun. 491: 47-52.
Castresana, J., M. Lübben, M. Saraste, and D.G. Higgins. (1994). Evolution of cytochrome oxidase, an enzyme older than atmospheric oxygen. EMBO J. 13: 2516-2525.
Cerqua, C., V. Morbidoni, M.A. Desbats, M. Doimo, C. Frasson, S. Sacconi, M.C. Baldoin, G. Sartori, G. Basso, L. Salviati, and E. Trevisson. (2018). COX16 is required for assembly of cytochrome c oxidase in human cells and is involved in copper delivery to COX2. Biochim. Biophys. Acta. 1859: 244-252.
Chellappan, S., S. Roy, J.M. Nagmoti, W. Tabassum, R. Vukanti, S.L. Hoti, M.K. Bhattacharyya, and P.B. Nina. (2021). Functional studies of putative SURF1 in. J Vector Borne Dis 57: 325-330.
Chepuri, V., L. Lemieux, D. C.-T. Au, and R.B. Gennis. (1990). The sequence of the cyo operon indicates substantial structural similarities between the cytochrome c ubiquinol oxidase of Escherichia coli and the aa3-type family of cytochrome c oxidases. J. Biol. Chem. 265: 11185-11192.
Covian, R., L.O. Edwards, B.M. Lucotte, and R.S. Balaban. (2023). Spectroscopic identification of the catalytic intermediates of cytochrome c oxidase in respiring heart mitochondria. Biochim. Biophys. Acta. Bioenerg 1864: 148934.
Cvetkov, T.L. and L.J. Prochaska. (2007). Biophysical and biochemical characterization of reconstituted and purified Rhodobacter sphaeroides cytochrome c oxidase in phospholipid vesicles sheds insight into its functional oligomeric structure. Protein Expr. Purif. 56(2):189-196.
de Boer, A.P., J. van der Oost, W.N. Reijnders, H.V. Westerhoff, A.H. Stouthamer, and R.J. van Spanning. (1996). Mutational analysis of the nor gene cluster which encodes nitric-oxide reductase from Paracoccus denitrificans. Eur J Biochem 242: 592-600.
Diaz, F. (2010). Cytochrome c oxidase deficiency: patients and animal models. Biochim. Biophys. Acta. 1802: 100-110.
Falke, D., B. Biefel, A. Haase, S. Franke, M. Fischer, and R.G. Sawers. (2019). Activity of Spore-Specific Respiratory Nitrate Reductase 1 of A3(2) Requires a Functional Cytochrome Oxidase Supercomplex. J. Bacteriol. 201:.
Falke, D., M. Fischer, B. Biefel, C. Ihling, C. Hammerschmidt, K. Reinefeld, A. Haase, A. Sinz, and R.G. Sawers. (2018). Cytochrome bcc-aa3 Oxidase Supercomplexes in the Aerobic Respiratory Chain of Streptomyces coelicolor A3(2). J. Mol. Microbiol. Biotechnol. 28: 255-268.
Flock, U., F.H. Thorndycroft, A.D. Matorin, D.J. Richardson, N.J. Watmough, and P. Adelroth. (2008). Defining the proton entry point in the bacterial respiratory nitric-oxide reductase. J. Biol. Chem. 283: 3839-3845.
Gennis, R.B. (1998). Cytochrome c oxidase: one enzyme, two mechanisms? Science 280: 1712-1713.
Gennis, R.B. (1998). How does cytochrome oxidase pump protons? Proc. Natl. Acad. Sci. USA 95: 12747-12749.
Gennis, R.B. and V. Stewart. (1996). Respiration. In: Escherichia coli and Salmonella. Cellular and Molecular Biology, Vol. 1, 2nd Ed. (Neidardt, F.C., R. Curtis III, J.L. Ingraham, E.C.C. Lin, K. B. Low, B. Magasanik, W.S. Reznikoff, M. Riley, M. Schaechter and H.E. Umbarger, eds.). ASM Press, Washington, D.C., pp. 217-261.
Guerin, M.N., T.S. Ellis, M.J. Ware, A. Manning, A.A. Coley, A. Amini, A.G. Igboanugo, A.P. Rothrock, G. Chung, K.C. Gunsalus, and J.R. Bracht. (2024). Evolution of a biological thermocouple by adaptation of cytochrome c oxidase in a subterrestrial metazoan, Halicephalobus mephisto. Commun Biol 7: 1214.
Han, D., J.E. Morgan, and R.B. Gennis. (2005). G204D, a mutation that blocks the proton-conducting D-channel of the aa3-type cytochrome c oxidase from Rhodobacter sphaeroides. Biochemistry 44: 12767-12774.
Hein, S. and J. Simon. (2019). Bacterial nitrous oxide respiration: electron transport chains and copper transfer reactions. Adv Microb Physiol 75: 137-175.
Hemp, J., D.E. Robinson, K.B. Ganesan, T.J. Martinez, N.L. Kelleher, and R.B. Gennis. (2006). Evolutionary migration of a post-translationally modified active-site residue in the proton-pumping heme-copper oxygen reductases. Biochemistry 45: 15405-15410.
Hugentobler, K.G., D. Heinrich, J. Berg, J. Heberle, P. Brzezinski, R. Schlesinger, and S. Block. (2020). Lipid Composition Affects the Efficiency in the Functional Reconstitution of the Cytochrome Oxidase. Int J Mol Sci 21:.
Jose, A., A.W. Schaefer, A.C. Roveda, Jr, W.J. Transue, S.K. Choi, Z. Ding, R.B. Gennis, and E.I. Solomon. (2021). The three-spin intermediate at the O-O cleavage and proton-pumping junction in heme-Cu oxidases. Science 373: 1225-1229.
Josyula, J.V.N. and S.R. Mutheneni. (2022). structural characterization of Cytochrome c oxidase Subunit 1: A transmembrane protein from. J Vector Borne Dis 58: 106-114.
Kadenbach, B. (1995). X-ray crystal structures of cytochrome c oxidases from Paracoccus denitrificans and bovine heart and their implications for the molecular mechanism of cell respiration. Angew. Chem. Int. Ed. Engl. 34: 2635-2637.
Kato, M., R. Sano, N. Yoshida, M. Iwafuji, Y. Nishiyama, S. Oka, K. Shinzawa-Itoh, Y. Nishida, Y. Shintani, and I. Yagi. (2022). Effects of Interfacial Interactions on Electrocatalytic Activity of Cytochrome Oxidase in Biomimetic Lipid Membranes on Gold Electrodes. J Phys Chem Lett 13: 9165-9170.
Kohlstaedt, M., S. Buschmann, H. Xie, A. Resemann, E. Warkentin, J.D. Langer, and H. Michel. (2016). Identification and Characterization of the Novel Subunit CcoM in the cbb3₃Cytochrome c Oxidase from Pseudomonas stutzeri ZoBell. MBio 7: e1921-19215.
Kohlstaedt, M., S. Buschmann, J.D. Langer, H. Xie, and H. Michel. (2017). Subunit CcoQ is involved in the assembly of the Cbb3-type cytochrome c oxidases from Pseudomonas stutzeri ZoBell but not required for their activity. Biochim. Biophys. Acta. 1858: 231-238.
Lee, H.J., J. Reimann, Y. Huang, and P. Adelroth. (2012). Functional proton transfer pathways in the heme-copper oxidase superfamily. Biochim. Biophys. Acta. 1817: 537-544.
Lepp, H., L. Salomonsson, J.P. Zhu, R.B. Gennis, and P. Brzezinski. Impaired proton pumping in cytochrome c oxidase upon structural alteration of the D pathway. Biochim. Biophys. Acta. 1777: 897-903.
Letts, J.A. and L.A. Sazanov. (2017). Clarifying the supercomplex: the higher-order organization of the mitochondrial electron transport chain. Nat Struct Mol Biol 24: 800-808.
Letts, J.A., K. Fiedorczuk, G. Degliesposti, M. Skehel, and L.A. Sazanov. (2019). Structures of Respiratory Supercomplex I+III Reveal Functional and Conformational Crosstalk. Mol. Cell 75: 1131-1146.e6.
Li, J., L. Han, F. Vallese, Z. Ding, S.K. Choi, S. Hong, Y. Luo, B. Liu, C.K. Chan, E. Tajkhorshid, J. Zhu, O. Clarke, K. Zhang, and R. Gennis. (2021). Cryo-EM structures of cytochrome reveal bound phospholipids and ubiquinone-8 in a dynamic substrate binding site. Proc. Natl. Acad. Sci. USA 118:.
Liang, R., J.M.J. Swanson, M. Wikström, and G.A. Voth. (2017). Understanding the essential proton-pumping kinetic gates and decoupling mutations in cytochrome c oxidase. Proc. Natl. Acad. Sci. USA. [Epub: Ahead of Print]
Liu, J., L. Qin, and S. Ferguson-Miller. (2011). Crystallographic and online spectral evidence for role of conformational change and conserved water in cytochrome oxidase proton pump. Proc. Natl. Acad. Sci. USA 108: 1284-1289.
Lubben, M., B. Kolmerer, and M. Saraste. (1992). An archaebacterial terminal oxidase combines core structures of two mitochondrial respiratory complexes. EMBO J. 11: 805-812.
Lyons JA., Aragao D., Slattery O., Pisliakov AV., Soulimane T. and Caffrey M. (2012). Structural insights into electron transfer in caa3-type cytochrome oxidase. Nature. 487(7408):514-8.
Mahinthichaichan, P., R.B. Gennis, and E. Tajkhorshid. (2018). Cytochrome aa Oxygen Reductase Utilizes the Tunnel Observed in the Crystal Structures To Deliver O for Catalysis. Biochemistry 57: 2150-2161.
Marušič, N., L. Otrin, Z. Zhao, R.B. Lira, F.L. Kyrilis, F. Hamdi, P.L. Kastritis, T. Vidaković-Koch, I. Ivanov, K. Sundmacher, and R. Dimova. (2020). Constructing artificial respiratory chain in polymer compartments: Insights into the interplay between oxidase and the membrane. Proc. Natl. Acad. Sci. USA 117: 15006-15017.
Michel, H. (1998). The mechanism of proton pumping by cytochrome c oxidase. Proc. Natl. Acad. Sci. USA 95: 12819-12824.
Michel, H., J. Behr, A. Harrenga, and A. Kannt. (1998). Cytochrome c oxidase. Annu. Rev. Biophys. Biomol. Struct. 27: 329-356.
Müller, F.H., T.M. Bandeiras, T. Urich, M. Teixeira, C.M. Gomes and A. Kletzin. (2004). Coupling of the pathway of sulphur oxidation to dioxygen reduction: characterization of a novel membrane-bound thiosulphate:quinone oxidoreductase. Mol. Microbiol. 53: 1147-1160.
Musser, S.M. and S.I. Chan. (1998). Evolution of the cytochrome c oxidase proton pump. J. Mol. Evol. 46: 508-520.
Nallapareddy, V., S. Bogam, H. Devarakonda, S. Paliwal, and D. Bandyopadhyay. (2021). DeepCys: Structure-based multiple cysteine function prediction method trained on deep neural network: Case study on domains of unknown functions belonging to COX2 domains. Proteins 89: 745-761.
Namslauer, A., H. Lepp, M. Brändén, A. Jasaitis, M.I. Verkhovsky, and P. Brzezinski. (2007). Plasticity of proton pathway structure and water coordination in cytochrome c oxidase. J. Biol. Chem. 282(20): 15148-15158.
Niebisch, A. and M. Bott. (2003). Purification of a cytochrome bc-aa3 supercomplex with quinol oxidase activity from Corynebacterium glutamicum. Identification of a fourth subunit of cytochrome aa3 oxidase and mutational analysis of diheme cytochrome c1. J. Biol. Chem. 278: 4339-4346.
Nieto-Panqueva, F., M. Vázquez-Acevedo, P.P. Hamel, and D. González-Halphen. (2024). Identification of factors limiting the allotopic production of the Cox2 subunit of yeast cytochrome c oxidase. Genetics 227:.
Niwa, S., K. Takeda, M. Kosugi, E. Tsutsumi, T. Mogi, and K. Miki. (2018). Crystal structure of heme A synthase from. Proc. Natl. Acad. Sci. USA 115: 11953-11957.
Oliveira, A.S., J.M. Damas, A.M. Baptista, and C.M. Soares. (2014). Exploring O2 diffusion in A-type cytochrome c oxidases: molecular dynamics simulations uncover two alternative channels towards the binuclear site. PLoS Comput Biol 10: e1004010.
Ostergaard, E., W. Weraarpachai, K. Ravn, A.P. Born, L. Jønson, M. Duno, F. Wibrand, E.A. Shoubridge, and J. Vissing. (2015). Mutations in COA3 cause isolated complex IV deficiency associated with neuropathy, exercise intolerance, obesity, and short stature. J Med Genet 52: 203-207.
Ostermeier, C., S. Iwata, B. Ludwig, and H. Michel. (1995). Fv fragment-mediated crystallization of the membrane protein bacterial cytochrome c oxidase. Nat. Struct. Biol. 2: 842-846.
Panda, S., H. Phan, and K.D. Karlin. (2023). Heme-copper and Heme O-derived synthetic (bioinorganic) chemistry toward an understanding of cytochrome c oxidase dioxygen chemistry. J Inorg Biochem 249: 112367. [Epub: Ahead of Print]
Purschke, W.G., C.L. Schmidt, A. Petersen, and G. Schäfer. (1997). The terminal quinol oxidase of the hyperthermophilic archaeon Acidianus ambivalens exhibits a novel subunit structure and gene organization. J. Bacteriol. 179: 1344-1353.
Purschke, W.G., C.L. Schmidt, A. Petersen, and G. Schäfer. 1997). The terminal quinol oxidase of the hyperthermic archaeon Acidianus ambivalens exhibits a novel subunit structure and gene organization. J. Bacteriol. 179: 1344-1353.
Reimann, J., U. Flock, H. Lepp, A. Honigmann, and P. Adelroth. (2007). A pathway for protons in nitric oxide reductase from Paracoccus denitrificans. Biochim. Biophys. Acta. 1767: 362-373.
Safarian, S., A. Hahn, D.J. Mills, M. Radloff, M.L. Eisinger, A. Nikolaev, J. Meier-Credo, F. Melin, H. Miyoshi, R.B. Gennis, J. Sakamoto, J.D. Langer, P. Hellwig, W. Kühlbrandt, and H. Michel. (2019). Active site rearrangement and structural divergence in prokaryotic respiratory oxidases. Science 366: 100-104.
Schultz, B.E. and S.I. Chan. (2001). Structures and proton-pumping strategies of mitochondrial respiratory enzymes. Annu. Rev. Biophys. Biomol. Struct. 30: 23-65.
Shimada, A., Y. Etoh, R. Kitoh-Fujisawa, A. Sasaki, K. Shinzawa-Itoh, T. Hiromoto, E. Yamashita, K. Muramoto, T. Tsukihara, and S. Yoshikawa. (2020). X-ray structures of catalytic intermediates of cytochrome oxidase provide insights into its O-activation and unidirectional proton-pump mechanisms. J. Biol. Chem. [Epub: Ahead of Print]
Siletsky, S.A. (2023). Investigation of the Mechanism of Membrane Potential Generation by Heme-Copper Respiratory Oxidases in a Real Time Mode. Biochemistry (Mosc) 88: 1513-1527.
Son, C.Y., A. Yethiraj, and Q. Cui. (2017). Cavity hydration dynamics in cytochrome c oxidase and functional implications. Proc. Natl. Acad. Sci. USA. [Epub: Ahead of Print]
Soo, R.M., J. Hemp, D.H. Parks, W.W. Fischer, and P. Hugenholtz. (2017). On the origins of oxygenic photosynthesis and aerobic respiration in Cyanobacteria. Science 355: 1436-1440.
Steimle, S., T. van Eeuwen, Y. Ozturk, H.J. Kim, M. Braitbard, N. Selamoglu, B.A. Garcia, D. Schneidman-Duhovny, K. Murakami, and F. Daldal. (2021). Cryo-EM structures of engineered active bc-cbb type CIIICIV super-complexes and electronic communication between the complexes. Nat Commun 12: 929.
Sturr, M.G., T.A. Krulwich, and D.B. Hicks. (1996). Purification of a cytochrome bd terminal oxidase encoded by the Escherichia coli app locus from a delta cyo delta cyd strain complemented by genes from Bacillus firmus OF4. J. Bacteriol. 178: 1742-1749.
Sztachova, T., A. Tomkova, E. Cizmar, D. Jancura, and M. Fabian. (2022). Radical in the Peroxide-Produced F-Type Ferryl Form of Bovine Cytochrome Oxidase. Int J Mol Sci 23:.
ter Beek, J., N. Krause, and P. Ädelroth. (2016). Investigating the Proton Donor in the NO Reductase from Paracoccus denitrificans. PLoS One 11: e0152745.
Tsukihara, T., H. Aoyama, E. Yamashita, T. Tomizaki, H. Yamaguchi, K. Shinzawa-Itoh, R. Nakashima, R. Yaono, and S. Yoshikawa. (1995). Structures of metal sites of oxidized bovine heart cytochrome c oxidase at 2.8 Å. Science 269: 1069-1074.
Tsukihara, T., H. Aoyama, E. Yamashita, T. Tomizaki, H. Yamaguchi, K. Shinzawa-Itoh, R. Nakashima, R. Yaono, and S. Yoshikawa. (1996). The whole structure of the 13-subunit oxidized cytochrome c oxidase at 2.8 Å. Science 272: 1136-1144.
VanOrsdel, C.E., S. Bhatt, R.J. Allen, E.P. Brenner, J.J. Hobson, A. Jamil, B.M. Haynes, A.M. Genson, and M.R. Hemm. (2013). The Escherichia coli CydX protein is a member of the CydAB cytochrome bd oxidase complex and is required for cytochrome bd oxidase activity. J. Bacteriol. 195: 3640-3650.
von Ballmoos, C., N. Gonska, P. Lachmann, R.B. Gennis, P. Ädelroth, and P. Brzezinski. (2015). Mutation of a single residue in the ba3 oxidase specifically impairs protonation of the pump site. Proc. Natl. Acad. Sci. USA 112: 3397-3402.
von Ballmoos, C., P. Adelroth, R.B. Gennis, and P. Brzezinski. (2012). Proton transfer in ba(3) cytochrome c oxidase from Thermus thermophilus. Biochim. Biophys. Acta. 1817: 650-657.
von Wachenfeldt, C., J. Hallgren, and L. Hederstedt. (2021). YtkA (CtaK) and YozB (CtaM) function in the biogenesis of cytochrome c oxidase in Bacillus subtilis. Mol. Microbiol. 116: 184-199.
Xu, J., Z. Ding, B. Liu, S.M. Yi, J. Li, Z. Zhang, Y. Liu, J. Li, L. Liu, A. Zhou, R.B. Gennis, and J. Zhu. (2020). Structure of the cytochrome -600 heme-copper menaquinol oxidase bound to inhibitor HQNO shows TM0 is part of the quinol binding site. Proc. Natl. Acad. Sci. USA 117: 872-876.
Yoshikawa, S., K. Shinzawa-Itoh, R. Nakashima, R. Yaono, E. Yamashita, N. Inoue, M. Yao, M.J. Fei, C.P. Libeu, T. Mizushima et al. (1998). Redox-coupled crystal structural changes in bovine heart cytochrome c oxidase. Science 280: 1723-1729.
Zhang, J., B. Barquera, and R.B. Gennis. (2004). Gene fusions with β-lactamase show that subunit I of the cytochrome bd quinol oxidase from E. coli has nine transmembrane helices with the O2 reactive site near the periplasmic surface. FEBS Lett. 561: 58-62.
Zhou, S., P. Pettersson, M.L. Björck, H. Dawitz, P. Brzezinski, L. Mäler, and P. Ädelroth. (2021). NMR structural analysis of the yeast cytochrome c oxidase subunit Cox13 and its interaction with ATP. BMC Biol 19: 98.